Propetamphos (BAN)
KEGG drug D08437
Also called: Seraphos

Properties:
- Formula: C10H20NO4PS
- Exact mass: 281.0851
- Mol weight: 281.31

Efficacy:
- Antiparasitic, Acetylcholinesterase inhibitor

Targets:
- acetylcholinesterase (AChE)

Classification:
- Classification of Japanese OTC drugs > Agents for sanitation > 82 Pesticides

Comment:
- organophosphate compound

Cross-references:
- CAS: 31218-83-4
- PubChem: 96025123
- LigandBox: D08437
- NIKKAJI: J3.489D
